Automatic matches of the figure's words to Homo sapiens gene names (unchecked): CRY2, AKT1, CIB1, RAF1

Caption: Uses of CRY2 domains. For all panels, CRY2 and CIB1 are the full-length domains. PHR is the photolyase homology region of CRY2 (a truncated CRY2) and CIBN is the N terminal portion of CIB1 (a truncated CIB1). (A) Light-sensitive receptor tyrosine kinases. Upon excitation with blue light, PHR homodimerizes to activate downstream components in the Trk signaling pathway. (B) Heterodimerization between PHR and CIBN used to produce light-activated Raf1 for optogenetic control of the Raf1/MEK/ERK pathway in PC12 cells. Membrane localization of Raf1 activated downstream kinases and eventually stimulated neurite growth in PC12 cells. (C) Light-activated phosphatidylinositol 3-kinase (PI3K). CIBN is membrane-localized and PHR is fused to the inter-SH2 domain of p85b, the regulatory subunit of PI3K kinase (iSH). The catalytic p110 component of PI3K was supplied endogenously by the cell expressing these two constructs. Blue light excitation recruited the PHR-iSH-p110 complex to the membrane, where it would produce PIP3 from PIP2. (D) Light-induced heterodimerization between CRY2 and CIBN can assemble a functional protein if an appropriate half of the protein is fused to each of CRY2 and CIBN. Fusing half of cre recombinase to CRY2 and CIBN produces light-dependent loxP site recombination. (E) The light-inducible transcriptional effector (LITE) system allows optical control of transcription or chromatin structure. Transcription activator-like effectors (TALEs) serve as modular DNA-binding domains. TALE fused to PHR comprises one component of LITE. An effector domain (TAD or HED, a histone effector domain) fused to CIB1 comprises the other component of LITE.
Paper: Investigating neuronal function with optically controllable proteins. Xin X. Zhou, et al. Front Mol Neurosci. 2015;8:37. PMC4508517, F4
Pathway figure: Uses of CRY2 domains
